Relations of Homo sapiens P4HA2 in KEGG, through Pathway Commons
The pairs below are inferred automatically from reactions and complexes. Any citations are for those, not for the pair itself.

P4HA2 catalyses a step that follows the step catalysed by BBOX1; NIT2; OXCT2; PLOD1; PLOD2; PLOD3; TMLHE.
P4HA2 catalyses a step that precedes the step catalysed by BBOX1; L2HGDH; OXCT2; PARS2; PLOD1; PLOD2; PLOD3; TMLHE.